MNXR122613: RXN-9060.c

Reaction: 5'-hydroxy-rot-2'-enonate (MNXM10272) = (6aS,12aS)-9-hydroxy-2,3-dimethoxy-8-(3-methylbut-2-enyl)-6a,12a-dihydro-6H-[1]benzopyrano[3,4-b][1]benzopyran-12-one (MNXM6424)
Not balanced or not checked.

The same reaction in each source database:
- MetaCyc RXN-9060: rot-2'-enonate => 5'-hydroxy-rot-2'-enonate
- ModelSEED rxn25337 (RXN-9060.c): rot-2'-enonate = 5'-hydroxy-rot-2'-enonate
